Type: protein
Organism: Homo sapiens

Targets:
[this protein] up-regulates the activity of NRXN1 by binding. PMID 18923512
[this protein] up-regulates the activity of NRXN1 by binding. PMID 18923512
[this protein] up-regulates the activity of NRXN2 by binding. PMID 18923512
[this protein] up-regulates the activity of NRXN2 by binding. PMID 18923512
[this protein] up-regulates the activity of NRXN3 by binding. PMID 18923512
[this protein] up-regulates the activity of NRXN3 by binding. PMID 18923512
[this protein] up-regulates the activity of DLG4 by relocalization. PMID 18923512

Regulator: NLGN1
Identifier: Q8N2Q7
Protein name: Neuroligin-1